Organism: Bacillus cereus (strain G9842)

Member: Lipoprotein signal peptidase, gene lspA (BCG9842_B1247), UniProt B7IUQ3, EC 3.4.23.36
  Release of signal peptides from bacterial membrane prolipoproteins. Hydrolyzes -Xaa-Yaa-Zaa-|-(S,diacylglyceryl)Cys-, in which Xaa is hydrophobic (preferably Leu), and Yaa (Ala or Ser) and Zaa (Gly or Ala) have small, neutral side chains.
  Location: Cell membrane; Multi-pass membrane protein
  Function: This protein specifically catalyzes the removal of signal peptides from prolipoproteins.
  Evidence for the pathway: by sequence model

Pathway: lipoprotein biosynthesis (signal peptide cleavage) (protein modification) in Bacillus cereus (strain G9842).
